CEP55 (centrosomal protein 55kDa)
Signalling relations curated in SPIKE. Organism: Homo sapiens.

- Interacts with: TUBG1 [PMID 17853893]; TSG101 (IP) [PMID 16189514, 17853893]; HGS (Y2H) [PMID 17853893]; VPS37C (Y2H) [PMID 17853893]; PDCD6IP [PMID 17853893]; POM121 (IP) [PMID 16189514, 16713569]; VPS37D (Y2H) [PMID 17853893]; CEP55 (Y2H) [PMID 17853893]; CEP55 (Y2H) [PMID 17853893]